MNXR165910: taurochenodeoxycholate 6alpha-hydroxylase

Reaction: reduced [NADPH--hemoprotein reductase] + taurochenodeoxycholate + O2 = oxidized [NADPH--hemoprotein reductase] + taurohyocholate + H2O
Not balanced or not checked.
EC numbers: 1.14.14.57 (taurochenodeoxycholate 6alpha-hydroxylase)

The same reaction in each source database:
- Rhea 17857: taurochenodeoxycholate + reduced [NADPH--hemoprotein reductase] + O2 = taurohyocholate + oxidized [NADPH--hemoprotein reductase] + H2O + H(+)
